Pathway: L-methionine biosynthesis via salvage pathway
Organism: Ajellomyces capsulatus (strain H143) (Darling's disease fungus) (Histoplasma capsulatum)

Class: Amino-acid biosynthesis

Sub-pathway: L-methionine from S-methyl-5-thio-alpha-D-ribose 1-phosphate
Step 2 of 6: Methylthioribulose-1-phosphate dehydratase, gene MDE1, UniProt C6H2R1, EC 4.2.1.109
  5-(methylsulfanyl)-D-ribulose 1-phosphate = 5-methylsulfanyl-2,3-dioxopentyl phosphate + H2O [RHEA:15549]
  Cofactors: Zn(2+)
  Location: Cytoplasm
  Evidence for the pathway: by sequence model
